Pathway figure: Crosstalk among mediators of liver injury
Paper: Carcinogenesis and Metastasis in Liver: Cell Physiological Basis. Anna Rossetto, et al. Cancers (Basel). 2019 Nov;11(11):1731. PMC6895858, F2
Possible Homo sapiens genes, matched automatically to the figure's text: WNT1, WNT5A, WNT6, WNT7A, WNT8A, WNT8B, WNT10B, WNT2B, WNT16, WNT2, WNT3, WNT7B, WNT11, WNT9A, WNT9B, WNT4, WNT10A, WNT5B, WNT3A, CTNNB1, VEGFD, VEGFB, PGF, VEGFA, VEGFC, CXCL1, CXCL2, CXCL10, CXCL9, CXCL6, CXCL11, CXCL5, CXCL14, CXCL3, CXCL8, PF4, PPBP, CXCL12, CXCL13, PDGFB, PDGFA, PDGFC, PDGFD, TGFB1, TGFB2, TGFB3

Caption: Crosstalk among mediators of liver injury. In the absence of Wnt ligands, the Wnt/β-catenin signalling pathway is mostly inactive. During cell regenerative processes and in certain pathological conditions, the Wnt/β-catenin signal is activated. Wnt/β-catenin signalling controls several processes such as cell growth, differentiation and polarisation. Chemokines released by Kupffer cells during liver injury recruit several cell types such as leukocytes, hepatic stellate cells (HSCs) and endothelial cells to the site of injury. These cells regulate the extracellular VEGF-mediated processing of vascular permeability and angiogenesis and, through the differentiation of HSCs to myofibroblasts, promote fibrosis. Kupffer cells become activated when they phagocytise blood-borne pathogens transported by the portal circulation. Current evidence suggests that these cells are the principal effectors of fibrogenic PDGF- and TGF-β-mediated signalling, which activate HSCs and regulate extracellular matrix accumulation. VEGF, vascular endothelial growth factor; PDGF, platelet-derived growth factor; TGF-β, transforming growth factor beta.
